Relations of Homo sapiens PPAT in PhosphoSitePlus, through Pathway Commons

PPAT has its phosphorylation controlled by AKT1 [PMID 30964683].